# TRIM33
Type: protein
Organism: Homo sapiens
Identifier: Q9UPN9
Protein name: E3 ubiquitin-protein ligase TRIM33

Targets:
1. TRIM33 up-regulates the activity of SMAD2 by binding. PMID 16751102
2. TRIM33 up-regulates SMAD3 by binding. PMID 16751102
3. TRIM33 up-regulates the activity of SMAD3 by binding. PMID 16751102
4. TRIM33 destabilizes CTNNB1 by binding. PMID 25639486
5. TRIM33 destabilizes CTNNB1 by ubiquitination. PMID 25639486